MTMR1 (Homo sapiens): relations recorded in Comparative Toxicogenomics Database
Gene-to-gene relations here were derived automatically, often by joining two papers through a shared chemical. They need not mean that one gene acts on the other.

MTMR1 has its state changed by OGA.
MTMR1 is affected by 5-aza-2'-deoxycytidine [PMID 21095227]; CGP 52608 [PMID 28238834]; FR900359 [PMID 37730182]; Lactic Acid [PMID 30851411]; aflatoxin B1 [PMID 30157460]; benzo[a]pyrene [PMID 27901495]; caffeine [PMID 35688186]; cobalt dichloride [PMID 19376846]; enzyme inhibitor [PMID 23301498]; methylarsonous acid [PMID 23487506]; nickel sulfate [PMID 22714537]; paracetamol [PMID 21420995]; potassium chromate [PMID 22714537]; sunitinib [PMID 31533062]; testosterone [PMID 33359661]; tungsten molecular entity [PMID 28666766]; urethane [PMID 28818685]; valproic acid [PMID 29154799].
MTMR1 is in a complex with RORA.